Pathway figure: LPS signals the TLR4 pathway on an APC (i.e., monocyte or dendritic cell)
Paper: Toll-like Receptors in Tumor Immunotherapy. Chrystal M. Paulos, et al. Clin Cancer Res. ;13(18 Pt 1):5280-5289. PMC2131730, F4
Possible Homo sapiens genes, matched automatically to the figure's text: LBP, TLR4, CD14, TIRAP, MYD88
Possible Mus musculus genes, matched automatically to the figure's text: Lbp, Cd14, Tirap, Myd88

Caption: LPS signals the TLR4 pathway on an APC (i.e., monocyte or dendritic cell). TLR4 is a pathogen-associated receptor for Gram-negative bacterial product LPS.TLR4 requires MD-2, a secreted molecule, to functionally interact with the LPS:LPS binding protein complex (LPB). CD14 stabilizes and enhances LPS signaling. TLR4 engagement of LPS leads to nuclear factor-κB translocation via MyD88-dependent and MyD88-independent pathway that involve the TIR domain–ontaining adapter protein TIRAP. Adapted by permission from MacMillan Publisher Ltd: Nature Immunology 4; 1144–1150; Copyright 2003.
